A KEGG ortholog group

[Functional classification]
* KEGG Orthology (KO) > Brite Hierarchies > Protein families: genetic information processing > Messenger RNA biogenesis
* KEGG Orthology (KO) > Brite Hierarchies > Protein families: genetic information processing > Spliceosome
* Messenger RNA biogenesis > Eukaryotic type > mRNA processing factors > 3' end processing > N6-methyltransferase complex
* Spliceosome > Other splicing related proteins > Spliceosome associated proteins (SAPs) > RNA binding proteins (RBPs)

This ortholog is RNA-binding protein 15.
KEGG ortholog K13190
Symbol: RBM15

[Genes in model organisms]
* Homo sapiens (human): RBM15B, RBM15
* Mus musculus (house mouse): Rbm15b, Rbm15
* Drosophila melanogaster (fruit fly): nito
* Caenorhabditis elegans (nematode): grld-1
* Rattus norvegicus (rat): Rbm15b, Rbm15
* Danio rerio (zebrafish): rbm15b, rbm15

[References]
* Torres L et al. Acute megakaryoblastic leukemia with a four-way variant translocation originating the RBM15-MKL1 fusion gene. Pediatr Blood Cancer 56:846-9 (2011) doi:10.1002/pbc.22765
* Hiriart E et al. Interaction of the Epstein-Barr virus mRNA export factor EB2 with human Spen proteins SHARP, OTT1, and a novel member of the family, OTT3, links Spen proteins with splicing regulation and mRNA export. J Biol Chem 280:36935-45 (2005) doi:10.1074/jbc.M501725200
